MNXR161412: Phospholipid: diacylglycerol acyltransferase (16:1(9Z)/14:0/18:3(6Z,9Z,12Z))

Reaction: 1,2-Diacyl-sn-glycerol(16:1(9Z)/14:0) + Phosphatidylethanolamine(16:0/18:3(6Z,9Z,12Z)) = Triacylglycerol (16:1(9Z)/14:0/18:3(6Z,9Z,12Z)) + 1-hexadecanoyl-sn-glycero-3-phosphoethanolamine
Not balanced or not checked.

The same reaction in each source database:
- BiGG PLDAGAT_HDE_MYRS_GLNA_PE_10_c (Phospholipid: diacylglycerol acyltransferase (16:1(9Z)/14:0/18:3(6Z,9Z,12Z))): 1-Acyl-sn-glycero-3-phosphoethanolamine (n-C16:0) + Triacylglycerol (16:1(9Z)/14:0/18:3(6Z,9Z,12Z)) = 1,2-Diacyl-sn-glycerol(16:1(9Z)/14:0) + Phosphatidylethanolamine(16:0/18:3(6Z,9Z,12Z))
